jam2a
Organism: Danio rerio
Protein name: Junctional adhesion molecule 2A

Ligands in cell-cell communication lists:
f11r.1: listed by CellChatDB, ConnectomeDB2025; JAM signalling; cell-cell contact; KEGG: mmu04514; PMID 25119047
jam3b (Junctional adhesion molecule 3B): listed by CellChatDB, ConnectomeDB2025; JAM signalling; cell-cell contact; KEGG: mmu04514; inferred from the human pair; PMID 24357068
f11r.2: listed by CellChatDB; JAM signalling; cell-cell contact; KEGG: mmu04514
jam2a (Junctional adhesion molecule 2A): listed by CellChatDB; JAM signalling; cell-cell contact; KEGG: mmu04514
jam2b: listed by CellChatDB; JAM signalling; cell-cell contact; KEGG: mmu04514
jam3a: listed by CellChatDB; JAM signalling; cell-cell contact; KEGG: mmu04514